Current Research Progress of the Role of LncRNA LEF1-AS1 in a Variety of Tumors
Current Research Progress of the Role of LncRNA LEF1-AS1 in a Variety of Tumors. Qingyuan Zheng, et al. Front Cell Dev Biol. 2021;9:750084. PMC8721001, F2

Molecular mechanisms and related signaling pathways of lncRNA LEF1-AS1 in cancers. MicroRNA can cause gene silencing by binding to mRNA, while ceRNA can regulate gene expression by competitively binding to microRNA. LEF1-AS1 can be used as ceRNA, sponge miRNA, thereby affecting the expression of target genes. LEF1-AS1 also participates in signaling pathways such as ERK and Akt/mTOR signaling pathway, Wnt/β-catenin pathway, and Hippo signaling pathway. Abbreviations: LEF1-AS1, lymph enhancer-binding factor 1-antisense RNA 1; ceRNA, competing endogenous RNA; EMT, epithelial-mesenchymal transition.

Automatic matches of the figure's words to Homo sapiens gene names (unchecked): LEF1, PTEN, SOX4, CTNNB1, CD44, SOX9, MIR544A, MTOR
Automatic matches of the figure's words to Mus musculus gene names (unchecked): Lef1, Pten, Sox4, Ctnnb1, Cd44, Myc, di, Sox9, Mtor, Cdh2, Cdh1
